MNXR118226: dTDP-3-amino-4-oxo-2,3,6-trideoxy-alpha-D-glucose methyltransferase

Reaction: dTDP-3-N-methylamino-4-oxo-2,3,6-trideoxy-alpha-D-glucose (MNXM1100805) + S-adenosyl-L-homocysteine (MNXM1102167) + 2 H(+) (MNXM1) = S-adenosyl-L-methionine (MNXM1363767) + dTDP-3-amino-2,3,6-trideoxy-D-threo-hexopyranos-4-ulose (MNXM7328)
Mass and charge balanced.
EC numbers: 2.1.1

The same reaction in each source database:
- MetaCyc RXN-13657 (dTDP-3-amino-4-oxo-2,3,6-trideoxy-alpha-D-glucose methyltransferase): S-adenosyl-L-methionine + dTDP-3-amino-4-dehydro-2,3,6-trideoxy-alpha-D-glucose => S-adenosyl-L-homocysteine + dTDP-3-N-methylamino-4-oxo-2,3,6-trideoxy-alpha-D-glucose + H+
- ModelSEED rxn41486 (dTDP-3-amino-4-oxo-2,3,6-trideoxy-alpha-D-glucose methyltransferase): S-Adenosyl-L-methionine + dTDP-3-amino-2,3,6-trideoxy-D-threo-hexopyranos-4-ulose = S-Adenosyl-homocysteine + H+ + dTDP-3-N-methylamino-4-oxo-2,3,6-trideoxy-alpha-D-glucose
